Organism: Homo sapiens

Regulation collected from pathway and interaction resources:
- PRSS23 (Serine protease 23) acts on [this gene product] [EMBRACE, Fantom5, HPRD, Ramilowski2015, SPIKE, iTALK; PMID 16169070, 17145710]
- FOXP3 (Forkhead box protein P3) regulates transcription of [this gene product] [HTRIdb; PMID 20554955]
- Binding partners, no direction known: ABHD16A [HPRD, SPIKE; PMID 14667819, 17145710]

Intercellular roles and location: intracellular, transmembrane, transmembrane predicted

Target: TMEM222
Identifier: Q9H0R3
Protein name: Transmembrane protein 222